CDKN2C: pathway-derived functional interactions
Reactome functional interaction network. Organism: Homo sapiens.

- CDKN2C acts on [activation, same complex, same reaction, shared input] CDK4.
- CDKN2C inhibits (-) [inhibition] CCND1.
- CDKN2C is acted on by [expression control] CTBP2, E2F1, SUZ12.
- CDKN2C is functionally linked, without direction, to [same complex, same reaction, shared input] CDK6.